MNXR206850: reaction in the MetaNetX namespace

Reaction: Seryl-Arginyl-Tryptophan + 2 H2O = L-serine + L-arginine + L-tryptophan
Mass and charge balanced.
Compounds:
- Seryl-Arginyl-Tryptophan (MNXM1560743; vmhM:serargtrp), C20H30N7O5, charge 1, SMILES [H]/N=C(\N)NCCCC(N=C(O)C([NH3+])CO)C(O)=NC(CC1=CNC2=CC=CC=C12)C(=O)O
- H2O (WATER; mnx:WATER), H2O, charge 0, SMILES [H]O[H]
- L-serine (MNXM737787; chebi:33384), C3H7NO3, charge 0, SMILES [NH3+][C@@H](CO)C(=O)[O-]
- L-arginine (MNXM739527; chebi:32682), C6H15N4O2, charge 1, SMILES NC(=[NH2+])NCCC[C@H]([NH3+])C(=O)[O-]
- L-tryptophan (MNXM741553; chebi:57912), C11H12N2O2, charge 0, SMILES [NH3+][C@@H](CC1=CNC2=C1C=CC=C2)C(=O)[O-]

The same reaction in each source database:
- VMH SERARGTRPr: 2 Water + Seryl-Arginyl-Tryptophan => L-serine + L-arginine + L-tryptophan
